4-Oxalocrotonate (cpd02183) in ModelSEED biochemistry

formula C6H4O5, charge -2, mass 156.0; SMILES O=C([O-])/C=C/CC(=O)C(=O)[O-]; InChIKey OOEDHTCVMHDXRH-HNQUOIGGSA-L

Synonyms: (2E)-5-oxohex-2-enedioate; (4E)-2-oxohex-4-enedioate; (Z)-5-Oxohex-2-enedioate; 2-oxo-3-hexenedioate; gamma-Oxalocrotonate

KEGG C03453; MetaCyc CPD-13337; BiGG oxalc

Formed in:
- O2 + Pyrogallol => 2 H+ + 4-Oxalocrotonate (rxn02323, EC 1.13.11.35)
- H2O + o-Aminomuconate => NH3 + 4-Oxalocrotonate (rxn02743, EC 3.5.99.5)
- 2-Hydroxymuconate <=> 4-Oxalocrotonate (rxn02788, EC 5.3.2.-, 5.3.2.6)
- (2Z,4E)-2-hydroxyhexa-2,4-dienedioate <=> 4-Oxalocrotonate (rxn45602)
Consumed in:
- H+ + 4-Oxalocrotonate => CO2 + Oxopent-4-enoate (rxn01894, EC 4.1.1.77)
- H2O + H+ + 4-Oxalocrotonate => CO2 + 4-Hydroxy-2-oxovalerate (rxn02948, EC 4.1.1.-)
- 4-Oxalocrotonate <=> (3E)-2-oxohex-3-enedioate (rxn37160, EC 5.3.2.-)